3-Sulfopropionyl-CoA + ADP + Orthophosphate <=> 3-Sulfopropionate + ATP + CoA
KEGG reaction R13572

Equation
3-Sulfopropionyl-CoA + ADP + Orthophosphate <=> 3-Sulfopropionate + ATP + CoA

Compounds
- ATP (C00002, C10H16N5O13P3)
- ADP (C00008, C10H15N5O10P2)
- Orthophosphate (C00009, H3PO4)
- CoA (C00010, C21H36N7O16P3S)
- 3-Sulfopropionyl-CoA (C23080, C24H40N7O20P3S2)
- 3-Sulfopropionate (C23081, C3H6O5S)

Substrate-product pairs
- 3-Sulfopropionyl-CoA / 3-Sulfopropionate (RC00014)

Pathways
- Sulfoquinovose metabolism (map00566)

Enzymes
- (EC 6.2.1.-)

Orthologs
- 3-sulfopropionyl-CoA ligase subunit HpfY (hpfY, K28640)
- 3-sulfopropionyl-CoA ligase subunit HpfZ (hpfZ, K28641)

Comment
- 3-sulfopropionyl-CoA ligase

References
- Chen Y et al. Study of sulfoglycolysis in Enterococcus gilvus reveals a widespread bifurcated pathway for dihydroxypropanesulfonate degradation. iScience 27:111010 (2024) PMID:39429772
